Syndactyly
KEGG disease H01095
Category: Congenital malformation

Syndactyly (SDTY) is the common hereditary limb malformations depicting the fusion of certain fingers and/or toes. At least nine non-syndromic syndactylies with additional sub-types have been characterized. Most of the syndactyly types are inherited as autosomal dominant but two autosomal recessive and an X-linked recessive entity have also been described.

Genes
- (SDTY2/5) HOXD13 (homeobox D13)
- (SDTY3) GJA1 (gap junction protein alpha 1)
- (SDTY4) ZRS/LMBR1 (limb development membrane protein 1)
- (SDTY9/MSSD/CCSPD) BHLHA9 (basic helix-loop-helix family member a9)

Pathways
- Gap junction (hsa04540)

Subgroups
- Synpolydactyly
- Mesoaxial synostotic syndactyly with phalangeal reduction (MSSD)
- Complex camptosynpolydactyly (CCSPD)

Classification
- Human diseases in ICD-11 classification > 20 Developmental anomalies > Structural developmental anomalies primarily affecting one body system > Structural developmental anomalies of the skeleton > LB79  Syndactyly

Comment
- SDTY2 is also known as Synpolydactyly.
- ZPA regulatory sequence (ZRS) is a 800 base pair sequence within intron 5 of LMBR1, which is nearly 1 megabase upstream of the SHH gene.

Cross-references
- ICD-11: LB79
- MeSH: D013576
- OMIM: 185900 186100 186200 186300 609432 607539

References
- Malik S. Syndactyly: phenotypes, genetics and current classification. Eur J Hum Genet 20:817-24 (2012) doi:10.1038/ejhg.2012.14
- Malik S et al. A novel type of autosomal recessive syndactyly: clinical and molecular studies in a family of Pakistani origin. Am J Med Genet A 126A:61-7 (2004) doi:10.1002/ajmg.a.20555
- Akarsu AN et al. Genomic structure of HOXD13 gene: a nine polyalanine duplication causes synpolydactyly in two unrelated families. Hum Mol Genet 5:945-52 (1996) PMID:8817328 [SDTY2]
- Richardson R et al. Expression of Gja1 correlates with the phenotype observed in oculodentodigital syndrome/type III syndactyly. J Med Genet 41:60-7 (2004) PMID:14729836 [SDTY3]
- Sun M et al. Triphalangeal thumb-polysyndactyly syndrome and syndactyly type IV are caused by genomic duplications involving the long range, limb-specific SHH enhancer. J Med Genet 45:589-95 (2008) PMID:18417549 [SDTY4]
- Kjaer KW et al. A 72-year-old Danish puzzle resolved--comparative analysis of phenotypes in families with different-sized HOXD13 polyalanine expansions. Am J Med Genet A 138:328-39 (2005) PMID:16222680 [SDTY5]
- Malik S et al. Mutations affecting the BHLHA9 DNA-binding domain cause MSSD, mesoaxial synostotic syndactyly with phalangeal reduction, Malik-Percin type. Am J Hum Genet 95:649-59 (2014) PMID:25466284 [SDTY9/MSSD]
- Phadke SR et al. Complex Camptosynpolydactyly and Mesoaxial synostotic syndactyly with phalangeal reduction are allelic disorders. Am J Med Genet A 170:1622-5 (2016) PMID:27041388 [CCSPD]
